DCX
Type: protein
Organism: Homo sapiens
Identifier: O43602
Protein name: Neuronal migration protein doublecortin

Curated causal relations that act on it:
1. CDK5/CDK5R1 (complex: CDK5, CDK5R1) up-regulates the activity of DCX by phosphorylation at Ser297 (PQKTSAKsPGPMRRS).
  Evidence (PMID 14741103; Homo sapiens): We identified that Ser297 is the major phosphorylation site by Cdk5. Phosphorylation of this site occurs in human.   Mutation of Ser297 blocks the effect of Dcx on migration in a fashion similar to pharmacological inhibition of Cdk5 activity.
2. GSK3B (Glycogen synthase kinase-3 beta) up-regulates the activity of DCX by phosphorylation at Ser332 (STPKSKQsPISTPTS).
  Evidence (PMID 21159948; Homo sapiens): Gsk3b phosphorylates dcx at the distinct site of ser327 and thereby contributes to dcx function in the restriction of axon branching. Together, our data define a jip3-regulated gsk3_/dcx signaling pathway that restricts axon branching in the mammalian brain.Gsk3_ induces the phosphorylation of dcx at ser327, which contributes to dcx function in the inhibition of axon branching and self-contact.
3. MAPK8 (Mitogen-activated protein kinase 8) up-regulates the activity of DCX by phosphorylation.
  Evidence (PMID 21477071; Homo sapiens): DCX phosphorylation by JNK1 is required for glioma suppression.
  Evidence (PMID 28701917; Homo sapiens): In addition, DCX can be phosphorylated by mitogen activated protein kinase 8 (MAPK8 and JNK1) at Thr321, Thr331, and Ser334 sites in humans with corresponding sites at Thr326, Thr336, and Ser339 in mouse.
4. CHD8 (ATP-dependent chromatin remodeler CHD8) down-regulates the quantity of DCX by transcriptional regulation.
  Evidence (PMID 32839322; Mus musculus): Many of the most significantly up-regulated genes in Chd8+/− and Chd8−/− NPCs are involved in later stages of neuronal development, including Ascl1 [a central driver of neural reprogramming (29)], Dcx, Map2, Nefm, Neurod4, and Neurog1 (Fig. 2 E and F). Additionally, we found that Sox3 is derepressed in both Chd8+/− and Chd8−/− NPCs, and several other Sox TF members (Sox2, Sox7, and Sox11) became derepressed in the Chd8−/− cells
5. GDNF (Glial cell line-derived neurotrophic factor) represses the expression of DCX by transcriptional regulation (indirect).
  Evidence (PMID 15212950; Rattus norvegicus): We characterize the network of 43 genes induced by GDNF overproduction of neuronal progenitor cells (ST14A), which mainly regulate migration and differentiation of neuronal progenitor cells. GDNF down-regulates doublecortin, Paf-ah1b (Lis1), dynamin, and a-tubulin, which are involved in neocortical lamination and cytoskeletal reorganization.
6. CDK5/CDK5R1 (complex: CDK5, CDK5R1) acts, with unknown effect, on DCX by phosphorylation at Ser28 (SRMNGLPsPTHSAHC), Ser287 (ATAGPKAsPTPQKTS), Ser306 (GPMRRSKsPADSGND), Thr326 (TSSSQLStPKSKQSP), Ser332 (STPKSKQsPISTPTS), Ser339 (SPISTPTsPGSLRKH), Thr336 (SKQSPIStPTSPGSL), Thr289 (AGPKASPtPQKTSAK).
  Evidence (PMID 14741103; in vitro): In order to determine the sites of phosphorylation by Cdk5, serine or threonine in the nine potential sites were substituted with alanine by site-directed mutagenesis to create mutant Dcx proteins. These were analyzed by co-transfection of 293T cells with cdk5/p35. All-sites-A mutant Dcx showed no slower migrating species on Western analysis, indicating that removal of all nine possible sites is sufficient to block the phosphorylation by Cdk5/p35 (Figure 3D). However, each single mutant Dcx retains the slower migrating species similar to the wild-type Dcx, suggesting that any single mutation is not sufficient to block phosphorylation by Cdk5/p35.   Therefore, S28 residue may be a substrate in vitro, but our best efforts failed to detect phosphorylation of S28 in vivo.
  Evidence (PMID 14741103; Homo sapiens, HEK-293 cell): In order to determine the sites of phosphorylation by Cdk5, serine or threonine in the nine potential sites were substituted with alanine by site-directed mutagenesis to create mutant Dcx proteins. hese were analyzed by co-transfection of 293T cells with cdk5/p35. All-sites-A mutant Dcx showed no slower migrating species on Western analysis, indicating that removal of all nine possible sites is sufficient to block the phosphorylation by Cdk5/p35. However, each single mutant Dcx retains the slower migrating species similar to the wild-type Dcx, suggesting that any single mutation is not sufficient to block phosphorylation by Cdk5/p35.